Reaction: adenosine 3',5'-bisphosphate + H(+) + luciferyl sulfate = 3'-phosphoadenylyl sulfate + coelenterazine h
Mass and charge balanced.

The same reaction in each source database:
- KEGG: 3'-Phosphoadenylyl sulfate + Renilla luciferin <=> Adenosine 3',5'-bisphosphate + Luciferyl sulfate
- MetaCyc: coelenterazine h + 3'-phosphoadenylyl-sulfate <= luciferyl sulfate + adenosine 3',5'-bisphosphate + H+
- Rhea: coelenterazine h + 3'-phosphoadenylyl sulfate = luciferyl sulfate + adenosine 3',5'-bisphosphate + H(+)
- ModelSEED: 3-phosphoadenylylsulfate + Renilla luciferin = Adenosine 3-5-bisphosphate + H+ + Luciferyl sulfate

Names: 3'-phosphoadenylylsulfate:renilla luciferin sulfotransferase; 3'-Phosphoadenylylsulfate:Renilla luciferin sulfotransferase; 3'-phosphoadenylyl-sulfate:Renilla luciferin sulfotransferase; R03138; Renilla-luciferin sulfotransferase; luciferin sulfokinase; luciferin sulfokinase (3'-phosphoadenylyl sulfate:luciferin sulfotransferase); luciferin sulfotransferase
EC numbers: 2.8.2.10 (Renilla-luciferin sulfotransferase)
Source identifiers: KEGG R03138, MetaCyc RENILLA-LUCIFERIN-SULFOTRANSFERASE-RXN, Rhea 20481, ModelSEED rxn02249
MetaNetX MNXR107976
